Target: FAM32A
Organism: Homo sapiens
Identifier: Q9Y421
Protein name: Protein FAM32A

Regulation collected from pathway and interaction resources:
- AR (Androgen receptor) regulates transcription of FAM32A [HTRIdb; PMID 20610535]
- Binding partners, no direction known: APP [HINT, InnateDB; PMID 21244100, 21832049]

Intercellular roles and location: intracellular